# Synaptotagmin-like protein 5 (gene SYTL5, UniProt Q8TDW5, HMDBP08592)

Organism: Homo sapiens
Location: Peripheral membrane protein; Membrane
General function: Involved in Rab GTPase binding
Specific function: May act as Rab effector protein and play a role in vesicle trafficking. Binds phospholipids
Domains: C2 (PF00168)

## Associated metabolites
Guanosine triphosphate

## Gene Ontology
Function: cation binding; rab gtpase binding; small gtpase regulator activity; gtpase regulator activity; nucleoside-triphosphatase regulator activity; enzyme regulator activity; zinc ion binding; transition metal ion binding; binding; metal ion binding; ion binding
Process: transport; protein transport; establishment of localization; intracellular protein transport

## References
PMID 12051743